N-acetyltransferase ESCO1 (gene ESCO1, UniProt Q5FWF5, HMDBP11574, locus 18q11.2); also called CTF7 homolog 1, ECO1 homolog 1, EFO1p, ESO1 homolog 1, Establishment factor-like protein 1, Establishment of cohesion 1 homolog 1, hEFO1

Organism: Homo sapiens
Type: enzyme
EC: 2.3.1.-
Location: Nucleus; Chromosome
General function: Involved in damaged DNA binding
Specific function: Acetyltransferase required for the establishment of sister chromatid cohesion and couple the processes of cohesion and DNA replication to ensure that only sister chromatids become paired together. In contrast to the structural cohesins, the deposition and establishment factors are required only during S phase. Acts by mediating the acetylation of cohesin component SMC3

Associated metabolites:
Glycerol 3-phosphate; Phenylacetyl-CoA; Phenylacetylglycine; 4-Hydroxyphenylacetyl-CoA; Hydroxyphenylacetylglycine

Gene Ontology:
Function: damaged dna binding; dna-directed dna polymerase activity; dna polymerase activity; nucleotidyltransferase activity; binding; nucleic acid binding; transferase activity, transferring phosphorus-containing groups; transferase activity; dna binding; catalytic activity
Process: metabolic process; cellular macromolecule metabolic process; dna repair; macromolecule metabolic process; dna metabolic process

References:
PMID 14702039, PMID 15489334, PMID 18669648, PMID 17525332, PMID 17974005, PMID 11572484, PMID 14576321, PMID 15958495, PMID 18614053